mithramycin A
Rattus norvegicus, Comparative Toxicogenomics Database, MeSH C066851

Interactions in context:
- mithramycin A inhibits the reaction [Etoposide results in increased expression of CDKN1A mRNA] (PMID 23690541)
- mithramycin A inhibits the reaction [Etoposide results in increased expression of CDKN2A mRNA] (PMID 23690541)
- mithramycin A inhibits the reaction [Ethylene Chlorohydrin results in increased expression of CYP2E1 mRNA] (PMID 31585129)
- mithramycin A inhibits the reaction [Ethylene Chlorohydrin results in increased expression of CYP2E1 protein] (PMID 31585129)
- astaxanthine promotes the reaction [mithramycin A inhibits the reaction [1-Methyl-4-phenyl-1,2,3,6-tetrahydropyridine results in increased expression of GRIN1 mRNA]] (PMID 23538867)
- astaxanthine promotes the reaction [mithramycin A inhibits the reaction [1-Methyl-4-phenyl-1,2,3,6-tetrahydropyridine results in increased expression of GRIN1 protein]] (PMID 23538867)
- [mithramycin A co-treated with astaxanthine] inhibits the reaction [1-Methyl-4-phenyl-1,2,3,6-tetrahydropyridine results in increased expression of GRIN1 protein] (PMID 23538867)
- mithramycin A inhibits the reaction [1-Methyl-4-phenyl-1,2,3,6-tetrahydropyridine results in increased expression of GRIN1 mRNA] (PMID 23538867)
- mithramycin A inhibits the reaction [1-Methyl-4-phenyl-1,2,3,6-tetrahydropyridine results in increased expression of GRIN1 protein] (PMID 23538867)
- mithramycin A promotes the reaction [astaxanthine inhibits the reaction [1-Methyl-4-phenyl-1,2,3,6-tetrahydropyridine results in increased expression of GRIN1 mRNA]] (PMID 23538867)
- mithramycin A promotes the reaction [astaxanthine inhibits the reaction [1-Methyl-4-phenyl-1,2,3,6-tetrahydropyridine results in increased expression of GRIN1 protein]] (PMID 23538867)
- astaxanthine promotes the reaction [mithramycin A inhibits the reaction [1-Methyl-4-phenyl-1,2,3,6-tetrahydropyridine results in increased expression of SP1 mRNA]] (PMID 23538867)
- astaxanthine promotes the reaction [mithramycin A inhibits the reaction [1-Methyl-4-phenyl-1,2,3,6-tetrahydropyridine results in increased expression of SP1 protein]] (PMID 23538867)
- [mithramycin A co-treated with astaxanthine] inhibits the reaction [1-Methyl-4-phenyl-1,2,3,6-tetrahydropyridine results in increased expression of and affects the localization of SP1 protein] (PMID 23538867)
- mithramycin A inhibits the reaction [1-Methyl-4-phenyl-1,2,3,6-tetrahydropyridine results in increased expression of SP1 mRNA] (PMID 23538867)
- mithramycin A inhibits the reaction [1-Methyl-4-phenyl-1,2,3,6-tetrahydropyridine results in increased expression of SP1 protein] (PMID 23538867)
- mithramycin A promotes the reaction [astaxanthine inhibits the reaction [1-Methyl-4-phenyl-1,2,3,6-tetrahydropyridine results in increased expression of SP1 mRNA]] (PMID 23538867)
- mithramycin A promotes the reaction [astaxanthine inhibits the reaction [1-Methyl-4-phenyl-1,2,3,6-tetrahydropyridine results in increased expression of SP1 protein]] (PMID 23538867)

Effects on cell and tissue processes:
- mithramycin A inhibits the reaction [Camptothecin results in increased apoptotic process], in Cerebral Cortex, Neurons, Cells, Cultured (PMID 11261509)
- mithramycin A inhibits the reaction [homocysteic acid results in increased apoptotic process], in Cerebral Cortex, Neurons, Cells, Cultured (PMID 11261509)
- mithramycin A inhibits the reaction [1-Methyl-4-phenyl-1,2,3,6-tetrahydropyridine results in decreased cell population proliferation], in PC12 Cells (PMID 23538867)
- mithramycin A promotes the reaction [astaxanthine inhibits the reaction [1-Methyl-4-phenyl-1,2,3,6-tetrahydropyridine results in decreased cell population proliferation]], in PC12 Cells (PMID 23538867)
- mithramycin A results in decreased cell population proliferation, in PC12 Cells (PMID 23538867)
